UDP-α-D-glucuronate biosynthesis (from myo-inositol) (MetaCyc pathway)

7 reactions in ModelSEED biochemistry, ordered through shared intermediates.

1. O2 + L-Inositol => H2O + H+ + Glucuronate
  myo-Inositol:oxygen oxidoreductase, rxn00880; EC 1.13.99.1
2. ATP + Glucuronate <=> ADP + H+ + 1-Phospho-alpha-D-glucuronate
  ATP:D-glucuronate 1-phosphotransferase, rxn01076; EC 2.7.1.43; dG'0 -2.4 +/- 1.5 kcal/mol (dGPredictor)
3. UTP + H+ + 1-Phospho-alpha-D-glucuronate <=> PPi + UDPglucuronate
  UTP:1-phospho-alpha-D-glucuronate uridylyltransferase, rxn01005; EC 2.7.7.44; dG'0 0.6 +/- 0.0 kcal/mol (openTECR)
4. O2 + L-Inositol => H2O + H+ + beta-D-Glucuronic acid
  myo-Inositol:oxygen oxidoreductase, rxn15151; EC 1.13.99.1
5. ATP + beta-D-Glucuronic acid <=> ADP + H+ + 1-Phospho-alpha-D-glucuronate
  ATP:D-glucuronate 1-phosphotransferase, rxn15209; EC 2.7.1.43; dG'0 -1.9 +/- 0.6 kcal/mol (eQuilibrator)
6. ATP + GLUCURONATE <=> ADP + H+ + 1-Phospho-alpha-D-glucuronate
  glucuronokinase, rxn19822; EC 2.7.1.43; dG'0 -4.0 +/- 0.6 kcal/mol (eQuilibrator)
7. O2 + L-Inositol => H2O + H+ + GLUCURONATE
  inositol oxygenase, rxn20221; EC 1.13.99.1

Classes: Cyclitol Degradation; UDP-sugar Biosynthesis; Sugar Nucleotide Biosynthesis; Sugar Derivative Degradation; Sugar Biosynthesis; Secondary Metabolite Degradation; Carbohydrate Biosynthesis; Degradation/Utilization/Assimilation